Pathway figure: Toll-like receptor (TLR) signaling pathway
Paper: Pattern recognition receptors in innate immunity, host defense, and immunopathology. Rahul Suresh, et al. Adv Physiol Educ. 2013 Dec;37(4):284-291. PMC4089092, Fig. 1
Candidate Homo sapiens genes, from OCR of the figure and alias matching: TLR4, CD14, MYD88, TRAF6

Caption: The Toll-like receptor (TLR) signaling pathway. TLR ligation leads to the activation of NF-κB and MAPKs. Myeloid differentiation primary response gene 88 (MyD88), a key TLR adapter protein, associates with IL-1 receptor-associated kinase (IRAK)4, which, in turn, phosphorylates IRAK1. After its interaction with TNF receptor-associated factor (TRAF)6, the activated IRAK complex phosphorylates transforming growth factor-β-activated kinase 1/MAP3K-binding protein 1 (TAB1) and TGF-β-activated kinase-1, which activate NF-κB and MAPK pathways. MD-2, myeloid differentiation protein-2; IKK, IκB kinase. [Reprinted with permission from Ref. .]
